Organism: Hahella chejuensis (strain KCTC 2396)

Sub-pathway: 5-amino-6-(D-ribitylamino)uracil from GTP
Step 1 of 4: GTP cyclohydrolase-2, gene ribA (HCH_05867), UniProt Q2SA07, EC 3.5.4.25
  GTP + 4 H2O = 2,5-diamino-6-hydroxy-4-(5-phosphoribosylamino)-pyrimidine + formate + 2 phosphate + 3 H(+) [RHEA:23704]
  Cofactors: Zn(2+)
  Evidence for the pathway: by sequence model

Sub-pathway: riboflavin from 2-hydroxy-3-oxobutyl phosphate and 5-amino-6-(D-ribitylamino)uracil
Step 1 of 2: 6,7-dimethyl-8-ribityllumazine synthase, gene ribH (HCH_05954), UniProt Q2S9R9, EC 2.5.1.78
  (2S)-2-hydroxy-3-oxobutyl phosphate + 5-amino-6-(D-ribitylamino)uracil = 6,7-dimethyl-8-(1-D-ribityl)lumazine + phosphate + 2 H2O + H(+) [RHEA:26152]
  Function: Catalyzes the formation of 6,7-dimethyl-8-ribityllumazine by condensation of 5-amino-6-(D-ribitylamino)uracil with 3,4-dihydroxy-2-butanone 4-phosphate. This is the penultimate step in the biosynthesis of riboflavin.
  Evidence for the pathway: by sequence model

Pathway: riboflavin biosynthesis (cofactor biosynthesis) in Hahella chejuensis (strain KCTC 2396).
